One subsystem of iECNA114_1301, a genome-scale metabolic model of Escherichia coli NA114: 48 reactions and 25 genes.
The model file names no subsystems; reactions are grouped by the subsystem or pathway that their identifiers have in BiGG, VMH, KEGG or MetaCyc, so a group may be only a fragment of its pathway.

1. 1,4-alpha-D-glucan transport via diffusion (extracellular to periplasm) irreversible, EC 2.4.1.161
   1,4-alpha-D-glucan [extracellular space] -> 1,4-alpha-D-glucan [periplasm]
   Genes: lamB
   MetaNetX MNXR94694

2. Adenosylcobalimin transport via ton system (extermal)
   Adenosylcobalamin [extracellular space] + H+ [periplasm] -> Adenosylcobalamin [periplasm] + H+ [cytosol]
   Genes: btuB and (tonB and exbD and exbB)
   MetaNetX MNXR95472

3. N-acetylneuraminate transport via diffusion (extracellular to periplasm)
   N-Acetylneuraminate [extracellular space] <-> N-Acetylneuraminate [periplasm]
   Genes: nanC or ECNA114_1015 or ompC
   Rhea 28994, 28993; MetaNetX MNXR95292

4. Adenosine transport via diffusion (extracellular to periplasm)
   Adenosine [extracellular space] <-> Adenosine [periplasm]
   Genes: tsx
   MetaNetX MNXR95460

5. Aerobactin secretion (to extracellular)
   Aerobactin minus Fe3 [periplasm] + H+ [periplasm] -> Aerobactin minus Fe3 [extracellular space] + H+ [cytosol]
   MetaNetX MNXR95929

6. Aerobactin transport via ton system (extracellular)
   Aerobactin [extracellular space] + H+ [periplasm] -> Aerobactin [periplasm] + H+ [cytosol]
   MetaNetX MNXR95930

7. Coprogen transport via ton system (extracellular)
   Coprogen [extracellular space] + H+ [periplasm] -> Coprogen [periplasm] + H+ [cytosol]
   Genes: ECNA114_1159 and (tonB and exbD and exbB)
   MetaNetX MNXR96875

8. Chloramphenicol transport via TolC system
   Chloramphenicol [periplasm] + H+ [periplasm] -> Chloramphenicol [extracellular space] + H+ [cytosol]
   Genes: acrA and acrD and tolC
   MetaNetX MNXR96809

9. Copper transport out via proton antiport
   Cu+ [cytosol] + H+ [extracellular space] -> Cu+ [extracellular space] + H+ [cytosol]
   Genes: cusC and cusX and cussB and cusA
   MetaNetX MNXR96953

10. Deoxycytidine transport via diffusion (extracellular to periplasm)
   Deoxycytidine [extracellular space] <-> Deoxycytidine [periplasm]
   Genes: tsx
   MetaNetX MNXR97208

11. Fatty acid (dodecanoate) transport via facilitated irreversible diffusion (extracellular to periplasm)
   Dodecanoate (n-C12:0) [extracellular space] -> Dodecanoate (n-C12:0) [periplasm]
   Genes: fadL
   MetaNetX MNXR97211

12. Deoxyadenosine transport via diffusion (extracellular to periplasm)
   Deoxyadenosine [extracellular space] <-> Deoxyadenosine [periplasm]
   Genes: tsx
   MetaNetX MNXR97081

13. Cobinamide transport via ton system (extermal)
   Cobinamide [extracellular space] + H+ [periplasm] -> Cobinamide [periplasm] + H+ [cytosol]
   Genes: btuB and (tonB and exbD and exbB)
   MetaNetX MNXR96468

14. Doxorubicin transport via TolC system
   Doxorubicin [periplasm] + H+ [periplasm] -> Doxorubicin [extracellular space] + H+ [cytosol]
   Genes: acrA and acrD and tolC
   MetaNetX MNXR97761

15. Cob(1)alamin transport via ton system (extermal)
   Cob(I)alamin [extracellular space] + H+ [periplasm] -> Cob(I)alamin [periplasm] + H+ [cytosol]
   Genes: btuB and (tonB and exbD and exbB)
   MetaNetX MNXR96472

16. Deoxyuridine transport via diffusion (extracellular to periplasm)
   Deoxyuridine [extracellular space] <-> Deoxyuridine [periplasm]
   Genes: tsx
   MetaNetX MNXR97819

17. Ferric 2,3-dihydroxybenzoylserine transport via ton system (extracellular)
   Ferric 2,3-dihydroxybenzoylserine [extracellular space] + H+ [periplasm] -> Ferric 2,3-dihydroxybenzoylserine [periplasm] + H+ [cytosol]
   Genes: (ybiL and (tonB and exbD and exbB)) or (cirA and (tonB and exbD and exbB))
   MetaNetX MNXR99512

18. Fe(III)hydroxamine transport via ton system (extracellular)
   Fe(III)hydroxamate [extracellular space] + H+ [periplasm] -> Fe(III)hydroxamate [periplasm] + H+ [cytosol]
   Genes: ECNA114_0141 and (tonB and exbD and exbB)
   MetaNetX MNXR99521

19. Ferrichrome transport via ton system (extracellular)
   Ferrichrome [extracellular space] + H+ [periplasm] -> Ferrichrome [periplasm] + H+ [cytosol]
   Genes: ECNA114_0141 and (tonB and exbD and exbB)
   MetaNetX MNXR99537

20. Fe-enterobactin transport via ton system (extracellular)
   Fe-enterobactin [extracellular space] + H+ [periplasm] -> Fe-enterobactin [periplasm] + H+ [cytosol]
   Genes: fepA and (tonB and exbD and exbB)
   MetaNetX MNXR99549

21. Ferroxamine transport via ton system (extracellular)
   Generic ferrioxamine-Fe-III [extracellular space] + H+ [periplasm] -> Generic ferrioxamine-Fe-III [periplasm] + H+ [cytosol]
   Genes: ECNA114_0141 and (tonB and exbD and exbB)
   MetaNetX MNXR143102

22. Ferric-dicitrate transport via ton system (extracellular)
   Fe(III)dicitrate [extracellular space] + H+ [periplasm] -> Fe(III)dicitrate [periplasm] + H+ [cytosol]
   Genes: fecA and (tonB and exbD and exbB)
   MetaNetX MNXR99509

23. Glucose transport via diffusion (extracellular to periplasm)
   D-Glucose [extracellular space] -> D-Glucose [periplasm]
   Genes: lamB
   MetaNetX MNXR100188

24. Fusidic acid transport via TolC system
   Fusidic acid [periplasm] + H+ [periplasm] -> Fusidic acid [extracellular space] + H+ [cytosol]
   Genes: acrA and acrD and tolC
   MetaNetX MNXR99718

25. Guanine transport via diffusion (extracellular to periplasm)
   Guanine [extracellular space] <-> Guanine [periplasm]
   Genes: tsx
   MetaNetX MNXR100465

26. Hexadecanoate transport via facilitated irreversible diffusion (extracellular to periplasm)
   Hexadecanoate (n-C16:0) [extracellular space] -> Hexadecanoate (n-C16:0) [periplasm]
   Genes: fadL
   Rhea 45257, 45256; MetaNetX MNXR99101

27. Hexadecenoate transport via facilitated irreversible diffusion (extracellular to periplasm)
   Hexadecenoate (n-C16:1) [extracellular space] -> Hexadecenoate (n-C16:1) [periplasm]
   Genes: fadL
   MetaNetX MNXR99102

28. Inosine transport via diffusion (extracellular to periplasm)
   Inosine [extracellular space] <-> Inosine [periplasm]
   Genes: tsx
   MetaNetX MNXR100849

29. Maltohexaose transport via diffusion (extracellular to periplasm) irreversible
   Maltohexaose [extracellular space] -> Maltohexaose [periplasm]
   Genes: lamB
   MetaNetX MNXR101354

30. MaltopentaoseMaltotriose transport via diffusion (extracellular to periplasm) irreversible
   Maltopentaose [extracellular space] -> Maltopentaose [periplasm]
   Genes: lamB
   MetaNetX MNXR101356

31. Maltotriose transport via diffusion (extracellular to periplasm) irreversible
   Maltotriose [extracellular space] -> Maltotriose [periplasm]
   Genes: lamB
   MetaNetX MNXR101359

32. MaltotetraoseMaltotriose transport via diffusion (extracellular to periplasm) irreversible
   Maltotetraose [extracellular space] -> Maltotetraose [periplasm]
   Genes: lamB
   MetaNetX MNXR101361

33. MaltoseMaltotriose transport via diffusion (extracellular to periplasm) irreversible
   Maltose [extracellular space] -> Maltose [periplasm]
   Genes: lamB
   Rhea 33173, 33172; MetaNetX MNXR101364

34. Minocycline transport via TolC system
   H+ [periplasm] + Minocycline [periplasm] -> H+ [cytosol] + Minocycline [extracellular space]
   Genes: acrA and acrD and tolC
   MetaNetX MNXR101583

35. Myo-inositol phosphate transport via diffusion (extracellular to periplasm)
   Myo-Inositol hexakisphosphate [extracellular space] -> Myo-Inositol hexakisphosphate [periplasm]
   MetaNetX MNXR101585

36. Octadecanoate transport via facilitated irreversible diffusion (extracellular to periplasm)
   Octadecanoate (n-C18:0) [extracellular space] -> Octadecanoate (n-C18:0) [periplasm]
   Genes: fadL
   Rhea 39807, 39808; MetaNetX MNXR99109

37. Octadecenoate (n-C18:1) transport via facilitated irreversible diffusion (extracellular to periplasm)
   Octadecenoate (n-C18:1) [extracellular space] -> Octadecenoate (n-C18:1) [periplasm]
   Genes: fadL
   Rhea 33658, 33655; MetaNetX MNXR99110

38. Protoheme transport irreversible out via diffusion (periplasm to extracellular)
   Protoheme [periplasm] -> Protoheme [extracellular space]
   MetaNetX MNXR102625

39. Tetradecanoate transport via facilitated irreversible diffusion (extracellular to periplasm)
   Tetradecanoate (n-C14:0) [extracellular space] -> Tetradecanoate (n-C14:0) [periplasm]
   Genes: fadL
   MetaNetX MNXR99092

40. Tetradecenoate transport via facilitated irreversible diffusion (extracellular to periplasm)
   Tetradecenoate (n-C14:1) [extracellular space] -> Tetradecenoate (n-C14:1) [periplasm]
   Genes: fadL
   MetaNetX MNXR99096

41. Tetracycline transport via TolC system
   H+ [periplasm] + Tetracycline [periplasm] -> H+ [cytosol] + Tetracycline [extracellular space]
   Genes: acrA and acrD and tolC
   MetaNetX MNXR104977

42. Uridine transport via diffusion (extracellular to periplasm)
   Uridine [extracellular space] <-> Uridine [periplasm]
   Genes: tsx
   MetaNetX MNXR105165

43. Salmochelin S4 Fe III transport via ton system extracellular
   H+ [periplasm] + Salmochelin-S4-Fe-III [extracellular space] -> H+ [cytosol] + Salmochelin-S4-Fe-III [periplasm]
   Genes: (fepA or cirA) and (tonB and exbD and exbB)
   MetaNetX MNXR104258

44. 4-hydroxyphenylacetate transport via diffusion (extracellular to periplasm)
   4-Hydroxyphenylacetate [extracellular space] <-> 4-Hydroxyphenylacetate [periplasm]
   Genes: phoE or ECNA114_1015 or ompN or ompC
   MetaNetX MNXR95054

45. Novobiocin transport via diffusion (extracellular to periplasm)
   Novobiocin [extracellular space] <-> Novobiocin [periplasm]
   Genes: none (spontaneous)
   Rhea 35178, 35176; MetaNetX MNXR102008

46. Novobiocin transport via TolC system
   H+ [periplasm] + Novobiocin [periplasm] -> H+ [cytosol] + Novobiocin [extracellular space]
   Genes: acrA and acrD and tolC
   MetaNetX MNXR102009

47. Rifampin transport via diffusion (extracellular to periplasm)
   Rifampin [extracellular space] <-> Rifampin [periplasm]
   Genes: none (spontaneous)
   Rhea 35234, 35231; MetaNetX MNXR104014

48. Rifampin transport via TolC system
   H+ [periplasm] + Rifampin [periplasm] -> H+ [cytosol] + Rifampin [extracellular space]
   Genes: acrA and acrD and tolC
   MetaNetX MNXR104015

Subsystem: Transport, Outer Membrane